(Gal)1(GalNAc)1(Neu5Ac)1(Ser/Thr)1 (cpd21522) in ModelSEED biochemistry

KEGG G00026

Formed in:
- CMP-N-acetylneuraminate + D-Galactosyl-3-(N-acetyl-beta-D-galactosaminyl)-L-serine <=> CMP + (Gal)1(GalNAc)1(Neu5Ac)1(Ser/Thr)1 (rxn39526)
Consumed in:
- CMP-N-acetylneuraminate + (Gal)1(GalNAc)1(Neu5Ac)1(Ser/Thr)1 <=> CMP + (Gal)1(GalNAc)1(Neu5Ac)2(Ser/Thr)1 (rxn39527)